Chlorophyll biosynthesis in Oryza sativa subsp. japonica (Rice)

Class: Porphyrin-containing compound metabolism

Member: Magnesium-chelatase subunit ChlD, chloroplastic, gene CHLD (Os03g0811100), UniProt Q6ATS0, EC 6.6.1.1
  protoporphyrin IX + Mg(2+) + ATP + H2O = Mg-protoporphyrin IX + ADP + phosphate + 3 H(+) [RHEA:13961]
  Location: Plastid, chloroplast
Member: Magnesium-chelatase subunit ChlH, chloroplastic, gene CHLH (Os03g0323200), UniProt Q10M50, EC 6.6.1.1
  protoporphyrin IX + Mg(2+) + ATP + H2O = Mg-protoporphyrin IX + ADP + phosphate + 3 H(+) [RHEA:13961]
  Location: Plastid, chloroplast stroma. Plastid, chloroplast membrane; Peripheral membrane protein; Stromal side. Plastid, chloroplast membrane; Peripheral membrane protein; Cytoplasmic side
  Function: Involved in chlorophyll biosynthesis. Catalyzes the insertion of magnesium ion into protoporphyrin IX to yield Mg-protoporphyrin IX. The reaction takes place in two steps, with an ATP-dependent activation followed by an ATP-dependent chelation step. May be involved in the plastid-to-nucleus retrograde signaling.
Member: Magnesium-chelatase subunit ChlI, chloroplastic, gene CHLI (Os03g0563300), UniProt Q53RM0, EC 6.6.1.1
  protoporphyrin IX + Mg(2+) + ATP + H2O = Mg-protoporphyrin IX + ADP + phosphate + 3 H(+) [RHEA:13961]
  Regulation: Redox regulation; active in reducing conditions, inactive in oxidizing conditions. Thioredoxins f and m mediate the reversible reductive activation of oxidized CHLI (By similarity).
  Location: Plastid, chloroplast
  Function: Involved in chlorophyll biosynthesis. Catalyzes the insertion of magnesium ion into protoporphyrin IX to yield Mg-protoporphyrin IX. The reaction takes place in two steps, with an ATP-dependent activation followed by an ATP-dependent chelation step.
Member: Geranylgeranyl diphosphate reductase, chloroplastic, gene CHLP (Os02g0744900), UniProt Q6Z2T6, EC 1.3.1.83
  phytyl diphosphate + 3 NADP(+) = geranylgeranyl diphosphate + 3 NADPH + 3 H(+) [RHEA:26229]
  Location: Plastid, chloroplast
Member: Divinyl chlorophyllide a 8-vinyl-reductase, chloroplastic, gene DVR (Os03g0351200), UniProt Q10LH0, EC 1.3.1.75
  protochlorophyllide a + NADP(+) = 3,8-divinyl protochlorophyllide a + NADPH + H(+) [RHEA:48884]
  Location: Plastid, chloroplast
Member: Glutamate-1-semialdehyde 2,1-aminomutase, chloroplastic, gene GSA (Os08g0532200), UniProt Q6YZE2, EC 5.4.3.8
  (S)-4-amino-5-oxopentanoate = 5-aminolevulinate [RHEA:14265]
  Cofactors: pyridoxal 5'-phosphate
  Location: Plastid, chloroplast
Member: Porphobilinogen deaminase, chloroplastic, gene HEMC (Os02g0168800), UniProt Q6H6D2, EC 2.5.1.61
  4 porphobilinogen + H2O = hydroxymethylbilane + 4 NH4(+) [RHEA:13185]
  Cofactors: dipyrromethane
  Location: Plastid, chloroplast
  Function: Tetrapolymerization of the monopyrrole PBG into the hydroxymethylbilane pre-uroporphyrinogen in several discrete steps.
Member: Protochlorophyllide reductase A, chloroplastic, gene PORA (Os04g0678700), UniProt Q7XKF3, EC 1.3.1.33
  chlorophyllide a + NADP(+) = protochlorophyllide a + NADPH + H(+) [RHEA:11132]
  Location: Plastid, chloroplast
  Function: Phototransformation of protochlorophyllide (Pchlide) to chlorophyllide (Chlide).
Member: Protochlorophyllide reductase B, chloroplastic, gene PORB (Os10g0496900), UniProt Q8W3D9, EC 1.3.1.33
  chlorophyllide a + NADP(+) = protochlorophyllide a + NADPH + H(+) [RHEA:11132]
  Location: Plastid, chloroplast
Member: Protoporphyrinogen oxidase, chloroplastic, gene PPOX1 (Os01g0286600), UniProt Q9AR38, EC 1.3.3.4
  protoporphyrinogen IX + 3 O2 = protoporphyrin IX + 3 H2O2 [RHEA:25576]
  Cofactors: FAD
  Location: Plastid, chloroplast
